Text mining of the figure suggests these Homo sapiens genes: BDNF, NGF, GSK3B, HTT, ATXN1, AR, ATXN3

Caption: Alteration to activity of the Akt/GSK3-β signalling pathway can explain a number of the changes observed in microarray analysis of flies expressing rCAG, rCUG and rAUUCU repeats in the nervous system. Genes for which a Drosophila orthologue showed altered transcript levels in microarray analysis of flies expressing at least one of the untranslated repeat constructs are shown in red. Activation of Akt can be regulated by a number of different signals, including glutamate () or neurotrophic (,) signals and Ca2+signalling (). Activated Akt is in turn involved in down-regulation of GSK3-β activity which is involved in regulation of a number of transcription factors, including MEF2 () and CREB (), which is an orthologue of Drosophila Nej. Both CREB and MEF2 have been demonstrated to play a role in the regulation of expression of the nuclear receptor NUR77, an orthologue of Drosophila Hr38, in a calcium-dependent manner (). Activation of NUR77 can also be regulated directly by Akt (). The Akt/GSK3-β signalling pathway is therefore able to have broad downstream transcriptional effects. A number of links between Akt activity and expanded repeat-containing proteins themselves have also been demonstrated. Akt phosphorylates HTT, ataxin-1 and the androgen receptor (AR) (stars), altering their interactions with other proteins (–). Phosphorylation of ataxin 3 by GSK3-β (star) has also been recently demonstrated to regulate nuclear entry and therefore may play a role in SCA3 (). Expression of expanded CUG repeats has also been demonstrated to alter activation of the Akt/Gsk3-β pathway in PC12 cells ().
Paper: Perturbation of the Akt/Gsk3-β signalling pathway is common to Drosophila expressing expanded untranslated CAG, CUG and AUUCU repeat RNAs. Clare L. van Eyk, et al. Hum Mol Genet. 2011 Jul 15;20(14):2783-2794. PMC3118759, F5
Pathway figure: Alteration to activity of the Akt/GSK3B signalling pathway can explain a number of the changes observed in microarray analysis of flies expressing rCAG, rCUG and rAUUCU repeats in the nervous system
